# Zn-Bacteriochlorophyll a
KEGG compound C11851
Also called: Zinc bacteriochlorophyll a

Properties:
Formula: C55H74N4O6Zn
Exact mass: 950.4900
Mol weight: 952.58

Pathways:
Porphyrin metabolism (map00860)

Cross-references:
PubChem: 14013
ChEBI: 29709
